Pathway figure: Role of cannabidiol in Parkinson’s disease by targeting the WNT/Beta-catenin pathway, oxidative stress and inflammation
Paper: Potential role of cannabidiol in Parkinson’s disease by targeting the WNT/β-catenin pathway, oxidative stress and inflammation. Alexandre Vallée, et al. Aging (Albany NY). 2021 Apr 15;13(7):10796-10813. PMC8064164, F1
Text mining of the figure suggests these Homo sapiens genes: LRP6, LRP5, GSK3B, APC, CTNNB1
Text mining of the figure suggests these Mus musculus genes: Lrp6, Lrp5, Apc, Ctnnb1

Caption: On-state and off-state activation of the WNT pathway.
